Organism: Homo sapiens
Modification: dephosphorylation

Substrates and sites (the sources may list a subunit or partner of the modifying enzyme):
BAD: Ser75 [DEPOD, SIGNOR; PMID 10195903]; Ser99 [DEPOD, SIGNOR; PMID 10195903]
DNM1L: Ser637 [DEPOD, SIGNOR; PMID 17721437, 18838687]
DNM2: Ser764 [SIGNOR; PMID 20496096]
ELK1: Ser383 [DEPOD; PMID 10329725]
FLNA: Ser2152 [DEPOD, SIGNOR; PMID 16442073]
GAD1: Thr91 [DEPOD; PMID 15147202, 7896780]
GSK3B: Ser9 [DEPOD; PMID 19659461]
JUN: Ser243 [DEPOD; PMID 17215518]
KSR2: Ser198 [SIGNOR; PMID 19560418]; Thr290 [SIGNOR; PMID 19560418]; Ser313 [SIGNOR; PMID 19560418]
MAPT: Ser199 [DEPOD; PMID 15959850, 16262633, 9660947]; Ser202 [DEPOD; PMID 15959850, 16262633, 9660947]; Thr205 [DEPOD; PMID 15959850, 16262633, 9660947]; Thr212 [DEPOD; PMID 15959850, 16262633, 9660947]; Ser214 [DEPOD; PMID 15959850, 16262633, 9660947]; Ser235 [DEPOD; PMID 15959850, 16262633, 9660947]; Ser262 [DEPOD; PMID 15959850, 16262633, 9660947]; Ser396 [DEPOD; PMID 15959850, 16262633, 9660947]; Ser404 [DEPOD; PMID 15959850, 16262633, 9660947]; Ser409 [DEPOD; PMID 15959850, 16262633, 9660947]
NFATC2: Thr116 [HPRD; PMID 9660947]; Ser168 [SIGNOR; PMID 11030334]; Ser171 [SIGNOR; PMID 11030334]; Ser172 [SIGNOR; PMID 11030334]; Ser174 [SIGNOR; PMID 11030334]; Ser175 [SIGNOR; PMID 11030334]; Ser177 [SIGNOR; PMID 11030334]; Ser180 [SIGNOR; PMID 11030334]; Ser213 [SIGNOR; PMID 11030334]; Ser217 [SIGNOR; PMID 11030334]; Ser221 [SIGNOR; PMID 11030334]; Ser268 [SIGNOR; PMID 11030334]; Ser274 [SIGNOR; PMID 11030334]; Ser276 [SIGNOR; PMID 11030334]; Ser280 [SIGNOR; PMID 11030334]; Ser326 [SIGNOR; PMID 11030334]
PPP1R1A: Ser67 [SIGNOR; PMID 11278334]
TFEB: Ser142 [SIGNOR; PMID 26000950]; Ser211 [SIGNOR; PMID 26000950]

Enzyme: PPP3CB
Protein name: Serine/threonine-protein phosphatase 2B catalytic subunit beta isoform